# NGF
Type: protein
Organism: Homo sapiens
Identifier: P01138
Protein name: Beta-nerve growth factor

Targets:
NGF up-regulates NGFR by binding. PMID 10764727, PMID 14699954
NGF up-regulates NTRK1 by binding. PMID 11114882
NGF increases the expression of GCH1 by transcriptional regulation (indirect). PMID 16190874
NGF increases the expression of SCN9A by transcriptional regulation (indirect). PMID 24493753